pralidoxime
Mus musculus, Comparative Toxicogenomics Database, MeSH C028797

Interactions in context:
- pralidoxime binds to and results in decreased activity of ACHE protein (PMID 16598855)
- pralidoxime inhibits the reaction [malaoxon results in decreased activity of ACHE protein] (PMID 20406208)
- pralidoxime inhibits the reaction [Malathion results in decreased activity of ACHE protein] (PMID 21723318)
- pralidoxime inhibits the reaction [tabun results in decreased activity of ACHE protein] (PMID 29772260)
- pralidoxime binds to and results in decreased activity of BCHE protein (PMID 16598855)
- [Malathion co-treated with pralidoxime] results in increased activity of CAT protein (PMID 21723318)

Effects on cell and tissue processes:
- pralidoxime affects creatinine metabolic process, in Serum (PMID 28078916)
- [pralidoxime affects creatinine metabolic process] which results in decreased abundance of Creatinine, in Serum (PMID 28078916)
- pralidoxime affects lipid catabolic process, in Brain (PMID 28078916)
- [pralidoxime affects lipid catabolic process] which results in decreased abundance of Malondialdehyde, in Brain (PMID 28078916)
- pralidoxime affects urate metabolic process, in Serum (PMID 28078916)
- [pralidoxime affects urate metabolic process] which results in decreased abundance of Uric Acid, in Serum (PMID 28078916)
